Glutamate receptor, ionotropic kainate 2 (gene GRIK2, UniProt Q13002, HMDBP01813, locus 6q16.3-q21); also called EAA4, Excitatory amino acid receptor 4, GluR-6, GluR6, Glutamate receptor 6

Organism: Homo sapiens
Location: Cell membrane; Multi-pass membrane protein; Multi-pass membrane protein; Cell junction; synapse; postsynaptic cell membrane
General function: Involved in ionotropic glutamate receptor activity
Specific function: Ionotropic glutamate receptor. L-glutamate acts as an excitatory neurotransmitter at many synapses in the central nervous system. Binding of the excitatory neurotransmitter L- glutamate induces a conformation change, leading to the opening of the cation channel, and thereby converts the chemical signal to an electrical impulse. The receptor then desensitizes rapidly and enters a transient inactive state, characterized by the presence of bound agonist. May be involved in the transmission of light information from the retina to the hypothalamus. Modulates cell surface expression of NETO2
Domains: ANF_receptor (PF01094), Lig_chan (PF00060), Lig_chan-Glu_bd (PF10613)

Associated metabolites:
Calcium; L-Glutamic acid (PMID 17581967); Butabarbital (PMID 11264449, 10487207); Butalbital (PMID 11264449, 10487207); Talbutal (PMID 11264449, 10487207); Pentobarbital (PMID 11264449, 10487207); Secobarbital (PMID 11264449, 10487207); Metharbital (PMID 11264449, 10487207); Thiopental (PMID 11264449, 10487207); Primidone (PMID 11264449, 10487207); Methylphenobarbital (PMID 11264449, 10487207); Amobarbital (PMID 11264449, 10487207); Aprobarbital (PMID 11264449, 10487207); Butethal (PMID 11264449, 10487207); Heptabarbital (PMID 11264449, 10487207); 3'-Hydroxyhexobarbital (PMID 11264449, 10487207)

Gene Ontology:
Component: membrane; cell part
Function: ligand-gated ion channel activity; transmembrane transporter activity; substrate-specific transmembrane transporter activity; ion transmembrane transporter activity; ion channel activity; extracellular ligand-gated ion channel activity; excitatory extracellular ligand-gated ion channel activity; extracellular-glutamate-gated ion channel activity; glutamate receptor activity; ionotropic glutamate receptor activity; transmembrane receptor activity; receptor activity; transporter activity; signal transducer activity; molecular transducer activity
Process: ion transport; establishment of localization; transport

References:
PMID 14574404, PMID 16959974, PMID 11744724, PMID 7696618, PMID 7536611, PMID 8034316, PMID 11675011, PMID 7523595, PMID 17847003